Type: protein
Organism: Homo sapiens

Curated causal relations that act on it:
- AHR (Aryl hydrocarbon receptor) increases the expression of [this protein] by transcriptional regulation.
  Evidence (PMID 16115918; Homo sapiens, prostate cancer cell line): Expressions of [this protein] mRNA and protein were increased in prostate cancer. The aryl hydrocarbon receptor (AhR)/AhR nuclear translocator (ARNT) heterodimer complex activates gene transcription by binding to the DREs of [this protein].
  Evidence (PMID 17012224): The formation of the AHR/ARNT dimerization complex converts the AHR into a high affinity DNA-binding form that recognizes specific DNA recognition sites termed DREs. In this manner, the agonist activated AHR upregulates a battery of target genes, including those involved in the metabolism of chemical carcinogens, such as CYP1A1 and [this protein] .
- ARNT (Aryl hydrocarbon receptor nuclear translocator) increases the expression of [this protein] by transcriptional regulation (indirect).
  Evidence (PMID 16115918; Homo sapiens, prostate cancer cell line): Expressions of [this protein] mRNA and protein were increased in prostate cancer. The aryl hydrocarbon receptor (AhR)/AhR nuclear translocator (ARNT) heterodimer complex activates gene transcription by binding to the DREs of [this protein].
- SP1 (Transcription factor Sp1) increases the expression of [this protein] by transcriptional regulation (indirect).
  Evidence (PMID 12801909; Homo sapiens): It was suggested that mutual interaction of XRE2 and XRE3 is important for transcriptional regulation, and that the Sp1 binding to the Sp1-like motif (-824) enhances both the constitutive and inducible transcriptional activities of the human [this protein] gene.

Regulated entity: CYP1B1
Identifier: Q16678
Protein name: Cytochrome P450 1B1